Curated chemical-gene interactions, Comparative Toxicogenomics Database
Organism: Luciobarbus graellsii

The compound results in increased expression of mRNA:
- MT1, MT2 (PMID 17217992)

Compound: Mercury (MeSH D008628)
